RHEA:78791: D-cysteine + O2 + H2O = 2-oxo-3-sulfanylpropanoate + H2O2 + NH4(+)

Participants:
- D-cysteine [D-cysteine zwitterion]: CHEBI:35236; formula C3H7NO2S, charge 0; SMILES [NH3+][C@H](CS)C(=O)[O-]
- O2 [dioxygen]: CHEBI:15379; formula O2, charge 0; SMILES O=O
- H2O [water]: CHEBI:15377; formula H2O, charge 0; SMILES O
- 2-oxo-3-sulfanylpropanoate [3-mercaptopyruvate]: CHEBI:57678; formula C3H3O3S, charge -1; SMILES O=C([O-])C(=O)CS
- H2O2 [hydrogen peroxide]: CHEBI:16240; formula H2O2, charge 0; SMILES OO
- NH4(+) [ammonium]: CHEBI:28938; formula H4N, charge 1; SMILES [NH4+]
Reaction SMILES (left to right): [NH3+][C@H](CS)C(=O)[O-].O=O.[H]O[H]>>O=C([O-])C(=O)CS.[H]OO[H].[H][N+]([H])([H])[H]
Status: approved, chemically balanced.
Gene Ontology function: GO:0003884 D-amino-acid oxidase activity
Specific form of: a D-alpha-amino acid + O2 + H2O = a 2-oxocarboxylate + H2O2 + NH4(+) (RHEA:21816)

Enzymes curated in Swiss-Prot (9 proteins, 9 organisms):
- Dugesia ryukyuensis (Freshwater planarian flatworm): daao, D-amino acid oxidase (T2HG31; physiological direction left-to-right; experimental; PMID:24434168)
- Homo sapiens (Human): DAO, D-amino-acid oxidase (P14920; physiological direction left-to-right; experimental; PMID:29326945, PMID:31799256)
- Cavia porcellus (Guinea pig): DAO, D-amino-acid oxidase (Q9Z1M5; physiological direction left-to-right; by similarity)
- Cricetulus griseus (Chinese hamster) (Cricetulus barabensis griseus): DAO, D-amino-acid oxidase (Q9Z302; physiological direction left-to-right; by similarity)
- Macaca fascicularis (Crab-eating macaque) (Cynomolgus monkey): DAO, D-amino-acid oxidase (A2V9Y8; physiological direction left-to-right; by similarity)
- Mus musculus (Mouse): Dao, D-amino-acid oxidase (P18894; physiological direction left-to-right; by similarity)
- Oryctolagus cuniculus (Rabbit): DAO, D-amino-acid oxidase (P22942; physiological direction left-to-right; by similarity)
- Rattus norvegicus (Rat): Dao, D-amino-acid oxidase (O35078; physiological direction left-to-right; by similarity)
- Sus scrofa (Pig): DAO, D-amino-acid oxidase (P00371; physiological direction left-to-right; by similarity)

Literature: PMID:29326945
